C-terminal L-cysteinyl-[HypE protein] (cpd42686) in ModelSEED biochemistry

Consumed in:
- H2O + ATP + Carbamoylphosphate + C-terminal L-cysteinyl-[HypE protein] <=> Phosphate + PPi + AMP + H+ + C-terminal S-carboxamide-L-cysteinyl-[HypE protein] (rxn53934)
- O-Carbamoyladenylate + C-terminal L-cysteinyl-[HypE protein] <=> AMP + H+ + C-terminal S-carboxamide-L-cysteinyl-[HypE protein] (rxn53935)